psi-UTP + H2O = psi-UMP + diphosphate + H(+)
Rhea reaction RHEA:58740

Left side:
- psi-UTP [pseudo-UTP(4−)]: CHEBI:142798; formula C9H11N2O15P3, charge -4; SMILES O=c1[nH]cc([C@@H]2O[C@H](COP(=O)([O-])OP(=O)([O-])OP(=O)([O-])[O-])[C@@H](O)[C@H]2O)c(=O)[nH]1
- H2O [water]: CHEBI:15377; formula H2O, charge 0; SMILES O
Right side:
- psi-UMP [pseudouridine 5'-phosphate(2−)]: CHEBI:58380; formula C9H11N2O9P, charge -2; SMILES O=c1[nH]cc([C@@H]2O[C@H](COP(=O)([O-])[O-])[C@@H](O)[C@H]2O)c(=O)[nH]1
- diphosphate [diphosphate(3−)]: CHEBI:33019; formula HO7P2, charge -3; SMILES O=P([O-])([O-])OP(=O)([O-])O
- H(+) [hydron]: CHEBI:15378; formula H, charge 1; SMILES [H+]
Reaction SMILES (left to right): O=C1NC=C([C@@H]2O[C@H](COP(=O)([O-])OP(=O)([O-])OP(=O)([O-])[O-])[C@@H](O)[C@H]2O)C(=O)N1.[H]O[H]>>O=C1NC=C([C@@H]2O[C@H](COP(=O)([O-])[O-])[C@@H](O)[C@H]2O)C(=O)N1.O=P([O-])([O-])OP(=O)([O-])O.[H+]
Status: approved, chemically balanced.
Gene Ontology function: GO:0047429 nucleoside triphosphate diphosphatase activity
Specific form of: a ribonucleoside 5'-triphosphate + H2O = a ribonucleoside 5'-phosphate + diphosphate + H(+) (RHEA:23996)

Enzymes curated in Swiss-Prot (4 proteins, 4 organisms):
- Bacillus subtilis (strain 168): maf, dTTP/UTP pyrophosphatase (Q02169; experimental; PMID:24210219)
- Escherichia coli (strain K12): yhdE, dTTP/UTP pyrophosphatase (P25536; experimental; PMID:24210219)
- Homo sapiens (Human): ASMTL, Probable bifunctional dTTP/UTP pyrophosphatase/methyltransferase protein (O95671; experimental; PMID:24210219)
- Saccharomyces cerevisiae (strain ATCC 204508 / S288c) (Baker's yeast): YOR111W, dTTP/UTP pyrophosphatase (Q99210; experimental; PMID:24210219)

Literature: PMID:24210219
